Phospholipid metabolism in Bacillus thuringiensis subsp. konkukian (strain 97-27)

Class: Lipid metabolism

Member: Phosphate acyltransferase, gene plsX (BT9727_3594), UniProt Q6HEW2, EC 2.3.1.274
  a fatty acyl-[ACP] + phosphate = an acyl phosphate + holo-[ACP] [RHEA:42292]
  Location: Cytoplasm
  Function: Catalyzes the reversible formation of acyl-phosphate (acyl-PO(4)) from acyl-[acyl-carrier-protein] (acyl-ACP). This enzyme utilizes acyl-ACP as fatty acyl donor, but not acyl-CoA.
  Evidence for the pathway: by sequence model
Member: Glycerol-3-phosphate acyltransferase 1, gene plsY1 (BT9727_2258), UniProt Q6HIP2, EC 2.3.1.275
  an acyl phosphate + sn-glycerol 3-phosphate = a 1-acyl-sn-glycero-3-phosphate + phosphate [RHEA:34075]
  Location: Cell membrane; Multi-pass membrane protein
  Function: Catalyzes the transfer of an acyl group from acyl-phosphate (acyl-PO(4)) to glycerol-3-phosphate (G3P) to form lysophosphatidic acid (LPA). This enzyme utilizes acyl-phosphate as fatty acyl donor, but not acyl-CoA or acyl-ACP.
  Evidence for the pathway: by sequence model
Member: Glycerol-3-phosphate acyltransferase 2, gene plsY2 (BT9727_3361), UniProt Q6HFJ3, EC 2.3.1.275
  an acyl phosphate + sn-glycerol 3-phosphate = a 1-acyl-sn-glycero-3-phosphate + phosphate [RHEA:34075]
  Location: Cell membrane; Multi-pass membrane protein
  Function: Catalyzes the transfer of an acyl group from acyl-phosphate (acyl-PO(4)) to glycerol-3-phosphate (G3P) to form lysophosphatidic acid (LPA). This enzyme utilizes acyl-phosphate as fatty acyl donor, but not acyl-CoA or acyl-ACP.
  Evidence for the pathway: by sequence model
